H2al2a (MGI:MGI:1915481)
Organism: Mus musculus
Type: Gene Ontology causal activity model

Annotated activities:
- H2al2a acts causally upstream of or within nucleosome assembly [PMID 17261847]
- H2al2a acts causally upstream of or within chromosome organization [PMID 17261847]
- H2al2a has protein binding; input H2bc1 [PMID 17261847]
Other statements:
- H2al2a (located in nucleus (part of spermatid)) [PMID 17261847]
- H2al2a (located in pericentric heterochromatin) [PMID 17261847]
- H2al2a (part of nucleosome) [PMID 17261847]